Gene cluster studied by experiment.
Organism: Bacteroides fragilis
Genome: CR626927.1, 1262011-1277357
Loci: BF1011-BF1026
Evidence: sequence homology analysis, microscopy
PMID: 20829291

Genes in order:

BF9343_0968 (rmlA2), 1-888 (+)
BF9343_0969 (rmlC1), 904-1452 (+)
BF9343_0970 (wcfA), 1471-1992 (+)
BF9343_0971 (wzx2), 1985-3520 (+)
BF9343_0972 (wcfB), 3524-4387 (+): CAZyme, GT11
BF9343_0973 (wcfC), 4363-5523 (+): CAZyme, GT4
BF9343_0974 (wcfD), 5541-6197 (+)
BF9343_0975 (wzy2), 6198-7304 (+)
BF9343_0976 (wcfE), 7301-8176 (+): CAZyme, GT2 + GT2_Glycos_transf_2
BF9343_0977 (wcfF), 8185-9462 (+)
BF9343_0978 (wcfG), 9449-10582 (+): CAZyme, GT4
BF9343_0979 (wcfH), 10575-11354 (+): CAZyme, CE4 + CE0
BF9343_0980 (wcfI), 11394-12632 (+): CAZyme, GT4
BF9343_0981 (wcfJ), 12649-13413 (+): CAZyme, GT2 + GT2_Glycos_transf_2
BF9343_0982 (wcfK), 13410-14429 (+)
BF9343_0983 (wcfL), 14433-15347 (+): transporter, TC 9.B.146.1.7

Name of this entry: capsule polysaccharide biosynthesis locus of Bacteroides fragilis (PUL0503).